methionine biosynthesis

Organism: Saccharomyces cerevisiae S288C
Source: YeastPathways SGD 22.5

Reaction steps:
1. 5-methyltetrahydropteroyl tri-L-glutamate + L-homocysteine <=> L-methionine + tetrahydropteroyl tri-L-glutamate (EC 2.1.1.14; HOMOCYSMET-RXN)
   enzyme: 5-methyltetrahydropteroyltriglutamate—homocysteine S-methyltransferase, encoded by MET6 (YER091C); evidence: experimental, PMID 3542720. Note: Homocysteine methyltransferase catalyzes the synthesis of methionine. [PMID 9409150]   It has been shown that Saccharomyces cerevisiae does not require cobalamin (vitamin B12) for growth, suggesting the use of cobalamin-independent methionine synthase (homocysteine methyltransferase) [PMID 9003798] and reviewed in [PMID 9409150].
   follows step 2
2. reaction without a stored equation (RXN3O-22)

Genes (2): MET6, MET7

Identifier: PWY3O-238
Pathway class: L-methionine Biosynthesis
Part of: superpathway of methionine biosynthesis; superpathway of threonine and methionine biosynthesis
Linked pathways: L-methionine -> S-adenosyl-L-methionine biosynthesis; a 5-methyltetrahydrofolate -> superpathway of tetrahydrofolate biosynthesis and salvage; L-homocysteine -> L-homocysteine biosynthesis
References: PMID 1789001, 10799479, 9409150, 16700064

Summary:
S. cerevisiae synthesizes methionine via the methylation of homocysteine. In this reaction, the cobalamin-independent methionine synthase Met6p catalyzes the transfer of a methyl group from 5-methyltetrahydrofolate (5-methyl-THF) to the thiol of homocysteine, forming methionine. 5-methyl-THF is a folate coenzyme that carries a single-carbon unit originating from one-carbon metabolism. It exists in both monoglutamated and polyglutamated forms, however only the latter can be used by Met6p as the methyl donor for this reaction. Yeast cells defective in polyglutamylation of folate coenzymes (MET7 null mutants) are auxotrophic for methionine. 

The other component of this reaction, homocysteine, is derived from aspartate and sulfur. In S. cerevisiae, aspartate can be utilized for homocysteine biosynthesis by undergoing a three-step conversion to homoserine followed by acetylation to O-acetylhomoserine. O-acetylhomoserine can then react with sulfide to produce homocysteine directly, or it can react with cysteine (a sulfur amino acid) to produce cystathionine via the transsulfuration pathway. The subsequent cleavage of cystathionine produces homocysteine.

References: [PMID 9409150][PMID 16700064][PMID 10799479]
